A KEGG ortholog group

This ortholog is required for translation of spoIIID.
KEGG ortholog K06435
Symbol: usd

Genes in model organisms:
  Bacillus subtilis subsp. subtilis 168: usd
